Antitumor activity of natural compounds in HNC
Phytochemicals as Emerging Antiproliferative Agents in Head and Neck Cancer: Molecular Mechanisms and Therapeutic Strategies. Livia Ramos Santiago, et al. Pharmacology. 2025 Dec 31;111(2). PMC12890273, F1

Antitumor activity of natural compounds in HNC. This figure illustrates the mechanisms by which phytotherapeutic agents induce autophagy, pyroptosis, necroptosis, and cytotoxic effects in cancer cells. Zanthoxylum bungeanum and Zingiber officinale promote autophagy by modulating LC3-I/II conversion and key regulators like ATG14L, Vps34, and BECLIN1. Acetyl-11-keto-beta-boswellic acid also contributes to this process. Various caspases (caspase-4/5/11, caspase-1, caspase-8, and caspase-3) mediate pyroptosis via gasdermin proteins (GSDMD, GSDMC, and GSDME). Triptolide and neobractatin enhance GSDME-mediated pyroptosis. Tumor necrosis factor (TNF) signaling through TNFR1 and downstream molecules (TRADD, RIP1, RIP3, MLKL) triggers necroptosis. Shikonin promotes this cell death pathway.Various plant-derived compounds (e.g., pinicol B, Momordica charantia, Berberis aristata, sulforaphane, Cratoxylum formosum, and Dioscorea sansibarensis) exhibit cytotoxic activity against cancer cells, targeting multiple oncogenic pathways

Candidate Homo sapiens genes, from OCR of the figure and alias matching: GSDMD, GSDMC, GSDME, TNF, TRADD, MLKL
